Relations of Homo sapiens MCOLN1 in Comparative Toxicogenomics Database, through Pathway Commons
Gene-to-gene relations here were derived automatically, often by joining two papers through a shared chemical. They need not mean that one gene acts on the other.

MCOLN1 changes the state of A1BG [PMID 20864526, 23896426]; A2M [PMID 20864526, 23896426]; ADRB2 [PMID 11752207, 16567806, 20864526]; AGT [PMID 20864526, 23896426]; AHSG [PMID 20864526, 23896426]; ALB [PMID 17034863, 20864526, 23896426]; ALDOA [PMID 14534351, 20864526]; ALG2 [PMID 18997320, 20864526]; AMBP [PMID 20864526, 23896426]; APCS [PMID 20864526, 23896426]; APLP1 [PMID 20864526, 24855651]; APLP2 [PMID 20864526, 24855651]; APOA1 [PMID 20864526, 23896426]; APOA2 [PMID 20864526, 23896426]; APOA4 [PMID 20864526, 23896426]; APOB [PMID 20864526, 23896426]; APOE [PMID 20864526, 23896426]; APOL1 [PMID 20864526, 23896426]; APP [PMID 15699049, 16266835, 16325427, 16404590, 16648635, 16674922 and 4 more]; ARNT [PMID 11739637, 20864526]; ASPA [PMID 17027983, 17194761, 20864526]; ATXN3 [PMID 17300980, 20864526]; BDKRB1 [PMID 11880373, 20864526]; BID [PMID 16606632, 20864526]; C1QB [PMID 20864526, 23896426].
MCOLN1 changes the state of C1QC [PMID 20864526, 23896426]; C1R [PMID 20864526, 23896426]; C1S [PMID 20864526, 23896426]; C3 [PMID 20864526, 23896426]; C4B [PMID 20864526, 23896426]; C4BPA [PMID 20864526, 23896426]; C4BPB [PMID 20864526, 23896426]; C5 [PMID 20864526, 23896426]; C6 [PMID 20864526, 23896426]; C8A [PMID 20864526, 23896426]; C8B [PMID 20864526, 23896426]; C8G [PMID 20864526, 23896426]; CASP3 [PMID 16472982, 16799065, 19887557, 20864526, 29115570]; CASP9 [PMID 20864526, 29115570]; CCS [PMID 15736924, 20864526]; CDH1 [PMID 16844947, 20864526]; CFB [PMID 20864526, 23896426]; CFH [PMID 20864526, 23896426]; CFI [PMID 20864526, 23896426]; CLU [PMID 20864526, 23896426]; CP [PMID 20864526, 23896426]; CPN1 [PMID 20864526, 23896426]; CPN2 [PMID 20864526, 23896426]; CSNK2A1 [PMID 20864526, 22317921]; CTNNB1 [PMID 16844947, 20864526].
MCOLN1 changes the state of CXCL8 [PMID 16606632, 20864526, 30635848]; DCD [PMID 20864526, 23896426]; DSP [PMID 20864526, 23896426]; EEF1A1 [PMID 14534351, 20864526]; ENO1 [PMID 14534351, 20864526]; ESR1 [PMID 14640689, 20864526]; F12 [PMID 20864526, 23896426]; F13B [PMID 20864526, 23896426]; F2 [PMID 20864526, 23896426]; FCN3 [PMID 20864526, 23896426]; FGA [PMID 20864526, 23896426]; FN1 [PMID 20864526, 23896426]; GAPDH [PMID 14534351, 20864526]; GCLC [PMID 20864526]; GH1 [PMID 12915731, 20864526]; GLRA1 [PMID 16842826, 20864526]; GSN [PMID 20864526, 23896426]; HBA1 [PMID 20864526, 23896426]; HBA2 [PMID 20864526, 23896426]; HBB [PMID 20864526, 23896426]; HBEGF [PMID 12972402, 20864526]; HDAC1 [PMID 16439135, 20864526]; HDAC4 [PMID 16439135, 20864526]; HDAC8 [PMID 16681389, 20864526]; HIF1A [PMID 11739637, 20864526].
MCOLN1 changes the state of HMOX1 [PMID 17244614, 20864526]; HP [PMID 20864526, 23896426]; HPR [PMID 20864526, 23896426]; HPX [PMID 20864526, 23896426]; HRG [PMID 20864526, 23896426]; HRNR [PMID 20864526, 23896426]; HSF1 [PMID 16460681, 17244614, 20864526]; HSPA1A [PMID 16460681, 17244614, 20864526]; ICAM1 [PMID 16606632, 20864526]; IFNG [PMID 17150331, 20864526]; IGF1 [PMID 9648927, 20864526]; IGF1R [PMID 9648927, 20864526]; IGF2 [PMID 9648927, 20864526]; IGFALS [PMID 20864526, 23896426]; IGH [PMID 20864526, 23896426]; IGHA1 [PMID 20864526, 23896426]; IGHG1 [PMID 20864526, 23896426]; IGHG4 [PMID 20864526, 23896426]; IGHM [PMID 20864526, 23896426]; IGK [PMID 20864526, 23896426]; IGKV1-17 [PMID 20864526, 23896426]; IGKV3-20 [PMID 20864526, 23896426]; IGKV3D-15 [PMID 20864526, 23896426]; IGL [PMID 20864526, 23896426]; IGLV3-21 [PMID 20864526, 23896426].
MCOLN1 changes the state of IKBKB [PMID 17029595, 20864526]; IL10 [PMID 17150331, 20864526]; IL1B [PMID 2107032, 8980878, 9368606, 20864526]; IL3 [PMID 1530641, 20864526]; IL6 [PMID 16606632, 20864526]; IL6ST [PMID 16606632, 20864526]; INS [PMID 16362452, 16969698, 20864526]; ITIH1 [PMID 20864526, 23896426]; ITIH2 [PMID 20864526, 23896426]; ITIH3 [PMID 20864526, 23896426]; ITIH4 [PMID 20864526, 23896426]; JCHAIN [PMID 20864526, 23896426]; JUP [PMID 20864526, 23896426]; KLK3 [PMID 17253189, 20864526]; KLKB1 [PMID 20864526, 23896426]; KNG1 [PMID 20864526, 23896426]; KRT1 [PMID 20864526, 23896426]; KRT10 [PMID 20864526, 23896426]; KRT14 [PMID 20864526, 23896426]; KRT16 [PMID 20864526, 23896426]; KRT2 [PMID 20864526, 23896426]; KRT5 [PMID 20864526, 23896426]; KRT6A [PMID 20864526, 23896426]; KRT9 [PMID 20864526, 23896426]; LATS1 [PMID 20864526, 35027733].
MCOLN1 changes the state of LATS2 [PMID 20864526, 35027733]; LBP [PMID 20864526, 23896426]; MDM2 [PMID 16965791, 20864526]; MDM4 [PMID 16965791, 20864526]; MGMT [PMID 12549918, 12974631, 20864526]; MID1 [PMID 16529770, 20864526]; MMP3 [PMID 12972402, 20864526]; MMP9 [PMID 16606632, 17137715, 20864526]; MT1A [PMID 10548558, 20329713, 20864526, 22242602]; MT2A [PMID 1459136, 11087412, 15698955, 16460681, 17224279, 20864526 and 1 more]; MT3 [PMID 11087412, 11994011, 12081484, 12220637, 12405537, 12911326 and 8 more]; MTF1 [PMID 1459136, 16460681, 20864526, 21883094]; NFKBIA [PMID 17029595, 20864526]; NME1 [PMID 14534351, 20864526]; ORM2 [PMID 20864526, 23896426]; P4HB [PMID 14534351, 20864526]; PARP1 [PMID 15966574, 16472982, 16799065, 20864526, 23377617, 24275069 and 5 more]; PDIA3 [PMID 14534351, 20864526]; PGLYRP2 [PMID 14506276, 20864526, 23896426]; PLG [PMID 20864526, 23896426]; PON1 [PMID 20864526, 23896426]; PRDX1 [PMID 14534351, 20864526]; PRLR [PMID 12915731, 20864526]; PSPH [PMID 14534351, 20864526]; PTK2 [PMID 12107073, 15966574, 20864526, 22523284, 23377617, 27488460 and 1 more].
MCOLN1 changes the state of PZP [PMID 20864526, 23896426]; S100A2 [PMID 17050004, 17239974, 20864526]; S100A7 [PMID 20864526, 23896426]; S100A8 [PMID 17050004, 20864526]; S100A9 [PMID 17050004, 20864526]; SELENOP [PMID 20864526, 23896426]; SEMG1 [PMID 16582407, 20864526]; SEMG2 [PMID 17253189, 20864526]; SERPINA1 [PMID 20864526, 23896426]; SERPINA3 [PMID 20864526, 23896426]; SERPINA4 [PMID 20864526, 23896426]; SERPINA5 [PMID 17253189, 20864526]; SERPINA6 [PMID 20864526, 23896426]; SERPIND1 [PMID 20864526, 23896426]; SHBG [PMID 20864526, 23896426]; SIVA1 [PMID 16683188, 20864526]; SLC15A1 [PMID 20864526, 21712612]; SLC39A7 [PMID 20864526, 22317921]; SLC5A1 [PMID 20073493, 20864526]; SOD1 [PMID 16583143, 17888947, 19325915, 20864526, 26694608]; SP1 [PMID 20073493, 20864526]; TF [PMID 17034863, 20864526, 23896426]; TNF [PMID 2107032, 8980878, 20864526, 22171008]; TNFAIP3 [PMID 20864526, 21035309]; TP53 [PMID 16768444, 16909841, 17327663, 20864526].
MCOLN1 changes the state of TP73 [PMID 17170001, 20864526]; TPI1 [PMID 14534351, 20864526]; TRAF1 [PMID 20864526, 21035309]; TTR [PMID 17630783, 20864526, 23896426]; TUFM [PMID 14534351, 20864526]; VEGFA [PMID 16606632, 20864526]; VTN [PMID 20864526, 23896426]; XPA [PMID 10783332, 15265038, 17512921, 20864526, 28552776].
MCOLN1 controls production of Zinc deficiency [PMID 20864526].
MCOLN1 has its expression controlled by INS [PMID 28628672].
MCOLN1 is affected by 3-isobutyl-1-methyl-7H-xanthine [PMID 28628672]; 4,4'-sulfonyldiphenol [PMID 28628672]; Licochalcone B [PMID 33647349]; all-trans-retinoic acid [PMID 33167477]; aristolochic acid A [PMID 33212167]; atrazine [PMID 22378314]; benzo[a]pyrene [PMID 27901495]; benzo[a]pyrene diol epoxide I [PMID 20382639]; bisphenol A [PMID 25181051, 29275510]; bisphenol F [PMID 28628672]; cisplatin [PMID 27392435]; deguelin [PMID 33512557]; dexamethasone [PMID 28628672]; formaldehyde [PMID 23649840]; hydrogen peroxide [PMID 21179406]; indometacin [PMID 28628672]; methyl methanesulfonate [PMID 23649840]; nicotinic acid-adenine dinucleotide phosphate [PMID 21613607]; ozone [PMID 35430440]; paracetamol [PMID 22230336, 33387578]; quercetin [PMID 21632981]; sunitinib [PMID 31533062]; temozolomide [PMID 31758290]; trichostatin A [PMID 28542535]; urethane [PMID 28818685].
MCOLN1 is affected by valproic acid [PMID 15901671, 21427059, 23179753, 25979313, 28001369, 29154799].